Ubiquinone and other terpenoid-quinone biosynthesis (KEGG pathway; reactions matched in BKMS-react)

1. (R)-3-(4-hydroxyphenyl)lactate + NADP+ = 3-(4-hydroxyphenyl)pyruvate + NADPH + H+
   enzyme: aromatic 2-oxoacid reductase (EC 1.1.1.110); hydroxyphenylpyruvate reductase (EC 1.1.1.237) [Escherichia coli K-12 hcxB]; hydroxypyruvate reductase (EC 1.1.1.81) [Homo sapiens GRHPR; Mus musculus Grhpr; Saccharomyces cerevisiae S288C GOR1; Escherichia coli K-12 ghrA, ghrB; Arabidopsis thaliana HPR2, HPR3]
   note: NAD+ (see R03337); natural substrates
   ids: KEGG R03339; MetaCyc 1.1.1.222-RXN; BRENDA BR29263,BS370805
2. (R)-3-(4-hydroxyphenyl)lactate + NAD+ = 3-(4-hydroxyphenyl)pyruvate + NADH + H+
   enzyme: aromatic 2-oxoacid reductase (EC 1.1.1.110); (R)-4-hydroxyphenyllactate dehydrogenase (EC 1.1.1.222); hydroxyphenylpyruvate reductase (EC 1.1.1.237) [Escherichia coli K-12 hcxB]; D-2-hydroxyacid dehydrogenase (NAD+) (EC 1.1.1.345); malate dehydrogenase (EC 1.1.1.37) [Homo sapiens MDH1, MDH2, PHGDH; Mus musculus Mdh1, Mdh2; Saccharomyces cerevisiae S288C MDH2, MDH1, MDH3; Escherichia coli K-12 mdh; Arabidopsis thaliana MDH1, MDH2, MDH3, At1g53240, At3g15020, At3g47520, PMDH1, PMDH2; Bacillus subtilis subsp. subtilis str. 168 mdh]; diiodophenylpyruvate reductase (EC 1.1.1.96)
   note: NADP+ (see R03339); natural substrates
   ids: KEGG R03337; MetaCyc 1.1.1.222-RXN_WOP,HYDROXYPHENYLPYRUVATE-REDUCTASE-RXN; SABIO-RK 3145; BRENDA BR29263_WOP,BS186997
3. (R)-3-(4-Hydroxyphenyl)lactate <=> 4-Coumarate + H2O
   enzyme:  (EC 4.2.1)
   note: enzyme not yet characterized; natural substrates
   ids: KEGG R08766
4. S-adenosyl-L-methionine + 3,4-dihydroxy-5-all-trans-polyprenylbenzoate = S-adenosyl-L-homocysteine + 3-methoxy-4-hydroxy-5-all-trans-polyprenylbenzoate
   enzyme: polyprenyldihydroxybenzoate methyltransferase (EC 2.1.1.114) [Homo sapiens COQ3; Mus musculus Coq3; Saccharomyces cerevisiae S288C COQ3; Arabidopsis thaliana COQ3]
   note: general reaction (see R04711, n=5-9); natural substrates, generic, polymer
   ids: KEGG R08771; MetaCyc RXN-11757; BRENDA BR43874
5. S-adenosyl-L-methionine + gamma-tocopherol = S-adenosyl-L-homocysteine + alpha-tocopherol
   enzyme: tocopherol C-methyltransferase (EC 2.1.1.95) [Arabidopsis thaliana VTE4]
   note: natural substrates
   ids: KEGG R07236; MetaCyc TOCOPHEROL-O-METHYLTRANSFERASE-RXN; BRENDA BR43934
6. S-adenosyl-L-methionine + 3-(all-trans-polyprenyl)benzene-1,2-diol = S-adenosyl-L-homocysteine + 2-methoxy-6-(all-trans-polyprenyl)phenol
   enzyme: 2-polyprenyl-6-hydroxyphenol methylase (EC 2.1.1.222) [Escherichia coli K-12 ubiG]
   note: general reaction (see R04988, n=5-9); natural substrates, generic, polymer
   ids: KEGG R08769; MetaCyc RXN-12160; BRENDA BR49306
7. dehypoxanthine futalosine + S-adenosyl-L-methionine = cyclic dehypoxanthinyl futalosine + 5'-deoxyadenosine + L-methionine
   enzyme: cyclic dehypoxanthinyl futalosine synthase (EC 1.21.98.1)
   note: natural substrates
   ids: KEGG R08588; MetaCyc RXN-10620; BRENDA BR50934
8. S-adenosyl-L-methionine + delta-tocopherol = S-adenosyl-L-homocysteine + beta-tocopherol
   enzyme: tocopherol C-methyltransferase (EC 2.1.1.95) [Arabidopsis thaliana VTE4]
   note: natural substrates
   ids: KEGG R07504; MetaCyc RXN-2562; BRENDA BR52800
9. S-adenosyl-L-methionine + 2-methyl-6-phytylbenzene-1,4-diol = S-adenosyl-L-homocysteine + 2,3-dimethyl-6-phytylbenzene-1,4-diol
   enzyme: 2-methyl-6-phytyl-1,4-hydroquinone methyltransferase (EC 2.1.1.295) [Arabidopsis thaliana VTE3]
   note: natural substrates
   ids: KEGG R07501; MetaCyc RXN-2542; BRENDA BR50939
10. gamma-tocopherol = 2,3-dimethyl-6-phytylbenzene-1,4-diol
   enzyme: tocopherol cyclase (EC 5.5.1.24) [Arabidopsis thaliana VTE1]
   note: natural substrates
   ids: KEGG R07502; MetaCyc RXN-2543; BRENDA BR50792
11. chorismate = isochorismate
   enzyme: isochorismate synthase (EC 5.4.4.2) [Escherichia coli K-12 entC, menF; Arabidopsis thaliana ICS1, ICS2; Bacillus subtilis subsp. subtilis str. 168 dhbC, menF]
   note: natural substrates
   ids: KEGG R01717; MetaCyc ISOCHORSYN-RXN; SABIO-RK 1829; BRENDA BR44348
12. chorismate = 4-hydroxybenzoate + pyruvate
   enzyme: chorismate lyase (EC 4.1.3.40) [Escherichia coli K-12 ubiC]
   note: UbiC; natural substrates
   ids: KEGG R01302; MetaCyc CHORPYRLY-RXN; SABIO-RK 1517; BRENDA BR48792
13. UDP-glucose + 4-hydroxybenzoate = UDP + 4-(beta-D-glucosyloxy)benzoate
   enzyme: 4-hydroxybenzoate 4-O-beta-D-glucosyltransferase (EC 2.4.1.194)
   note: natural substrates
   ids: KEGG R01304; MetaCyc 2.4.1.194-RXN; BRENDA BR47409
14. a polyprenyl diphosphate + 4-hydroxybenzoate = diphosphate + a 4-hydroxy-3-polyprenylbenzoate
   enzyme: 4-hydroxybenzoate polyprenyltransferase (EC 2.5.1.39) [Homo sapiens COQ2, UBIAD1; Mus musculus Coq2, Ubiad1; Saccharomyces cerevisiae S288C COQ2; Escherichia coli K-12 ubiA; Arabidopsis thaliana PPT1]; 4-hydroxybenzoate geranyltransferase (EC 2.5.1.93)
   note: general reaction (see R05616, R07273 and R05615); 4-hydroxybenzoate geranyltransferase; natural substrates
   ids: KEGG R05000,R09040; MetaCyc RXN-8920; SABIO-RK 15707; BRENDA BR47433
15. L-tyrosine + 2-oxoglutarate = 4-hydroxyphenylpyruvate + L-glutamate
   enzyme: aspartate transaminase (EC 2.6.1.1) [Homo sapiens GOT1L1, GOT1, GOT2; Mus musculus Got1l1, Got1, Got2; Saccharomyces cerevisiae S288C AAT2, AAT1; Escherichia coli K-12 aspC; Arabidopsis thaliana ASP1, ASP2, ASP3, ASP4, ASP5, PAT; Bacillus subtilis subsp. subtilis str. 168 aspB, yhdR]; alanine transaminase (EC 2.6.1.2) [Homo sapiens GPT, GPT2; Mus musculus Gpt, Gpt2; Saccharomyces cerevisiae S288C ALT1; Escherichia coli K-12 alaA, alaC; Arabidopsis thaliana ALAAT1, ALAAT2, GGAT1, GGAT2]; diiodotyrosine transaminase (EC 2.6.1.24); tryptophan transaminase (EC 2.6.1.27) [Arabidopsis thaliana ISS1, TAA1, TAR1, TAR2]; 2-aminoadipate transaminase (EC 2.6.1.39) [Homo sapiens AADAT; Mus musculus Aadat; Saccharomyces cerevisiae S288C ARO8]; branched-chain-amino-acid transaminase (EC 2.6.1.42) [Homo sapiens BCAT1, BCAT2; Mus musculus Bcat1, Bcat2; Saccharomyces cerevisiae S288C BAT1, BAT2; Escherichia coli K-12 ilvE; Arabidopsis thaliana BCAT1, BCAT2, BCAT3, BCAT5, BCAT6; Bacillus subtilis subsp. subtilis str. 168 ilvE, ilvK]; dihydroxyphenylalanine transaminase (EC 2.6.1.49); tyrosine transaminase (EC 2.6.1.5) [Homo sapiens TAT; Mus musculus Tat; Arabidopsis thaliana ISS1, TAT]; aromatic-amino-acid transaminase (EC 2.6.1.57) [Saccharomyces cerevisiae S288C ARO8, ARO9; Escherichia coli K-12 tyrB]; kynurenine-oxoglutarate transaminase (EC 2.6.1.7) [Homo sapiens AADAT, GOT2, KYAT1, KYAT3; Mus musculus Aadat, Got2, Kyat1, Kyat3; Saccharomyces cerevisiae S288C ARO9, BNA3]; glutamate-prephenate aminotransferase (EC 2.6.1.79) [Arabidopsis thaliana PAT]; histidinol-phosphate transaminase (EC 2.6.1.9) [Saccharomyces cerevisiae S288C HIS5; Escherichia coli K-12 hisC; Arabidopsis thaliana HISN6A, HISN6B; Bacillus subtilis subsp. subtilis str. 168 hisC]
   note: natural substrates
   ids: KEGG R00734; MetaCyc TYROSINE-AMINOTRANSFERASE-RXN; SABIO-RK 1097; BRENDA BR47696
16. isochorismate + 2-oxoglutarate = 5-enolpyruvoyl-6-hydroxy-2-succinyl-cyclohex-3-ene-1-carboxylate + CO2
   enzyme: 2-succinyl-5-enolpyruvyl-6-hydroxy-3-cyclohexene-1-carboxylic-acid synthase (EC 2.2.1.9) [Escherichia coli K-12 menD; Arabidopsis thaliana PHYLLO; Bacillus subtilis subsp. subtilis str. 168 menD]
   note: natural substrates
   ids: KEGG R08165; MetaCyc 2.5.1.64-RXN; SABIO-RK 12389; BRENDA BR48908
17. 5-enolpyruvoyl-6-hydroxy-2-succinylcyclohex-3-ene-1-carboxylate = (1R,6R)-6-hydroxy-2-succinylcyclohexa-2,4-diene-1-carboxylate + pyruvate
   enzyme: 2-succinyl-6-hydroxy-2,4-cyclohexadiene-1-carboxylate synthase (EC 4.2.99.20) [Escherichia coli K-12 menH; Arabidopsis thaliana PHYLLO; Bacillus subtilis subsp. subtilis str. 168 menH]
   note: SHCHC synthase; natural substrates
   ids: KEGG R08166; MetaCyc RXN-9310; SABIO-RK 16158; BRENDA BR48915
18. futalosine + H2O = dehypoxanthine futalosine + hypoxanthine
   enzyme: futalosine hydrolase (EC 3.2.2.26)
   note: natural substrates
   ids: KEGG R08587; MetaCyc RXN-9780; BRENDA BR48967
19. peptidyl-4-carboxyglutamate + 2,3-epoxyphylloquinone + H2O = peptidyl-glutamate + CO2 + O2 + phylloquinol
   enzyme: peptidyl-glutamate 4-carboxylase (EC 4.1.1.90) [Homo sapiens GGCX; Mus musculus Ggcx]
   note: natural substrates, protein
   ids: KEGG R05144; MetaCyc RXN-10683; BRENDA BR49124,BS427500
20. delta-tocopherol = 2-methyl-6-phytylbenzene-1,4-diol
   enzyme: tocopherol cyclase (EC 5.5.1.24) [Arabidopsis thaliana VTE1]
   note: natural substrates
   ids: KEGG R07503; MetaCyc RXN-2561; BRENDA BR50791
21. phytyl diphosphate + homogentisate = diphosphate + 2-methyl-6-phytylbenzene-1,4-diol + CO2
   enzyme: homogentisate phytyltransferase (EC 2.5.1.115) [Arabidopsis thaliana HPT1]
   note: natural substrates
   ids: KEGG R07500; MetaCyc RXN-2541; SABIO-RK 16163; BRENDA BR50958
22. all-trans-nonaprenyl diphosphate + homogentisate = diphosphate + 2-methyl-6-all-trans-nonaprenylbenzene-1,4-diol + CO2
   enzyme: homogentisate solanesyltransferase (EC 2.5.1.117) [Arabidopsis thaliana HST]
   note: natural substrates
   ids: KEGG R08782; MetaCyc RXN-2761; BRENDA BR50960
23. 3-polyprenyl-4-hydroxybenzoate = 2-polyprenylphenol + CO2
   enzyme: 4-hydroxy-3-polyprenylbenzoate decarboxylase (EC 4.1.1.98) [Escherichia coli K-12 ubiD];  (EC 66026)
   note: general reaction (see R04986); natural substrates, generic, polymer
   ids: KEGG R04985; MetaCyc RXN-15309; BRENDA BR51017,BR51054
24. 2-Polyprenylphenol + NADPH + H+ + Oxygen <=> 2-Polyprenyl-6-hydroxyphenol + NADP+ + H2O
   enzyme: 2-polyprenylphenol 6-hydroxylase (EC 1.14.13.240) [Escherichia coli K-12 ubiI]
   note: general reaction (see R04987, n=5-9); natural substrates, generic, polymer
   ids: KEGG R08768; MetaCyc RXN-18459; BRENDA BR52396
25. 4-Hydroxy-3-polyprenylbenzoate + Oxygen <=> 3,4-Dihydroxy-5-polyprenylbenzoate + H2O
   enzyme:  (EC 1.14.13)
   note: general reaction (see R06865, n=5-9); natural substrates, polymer
   ids: KEGG R08770
26. vitamin K + NADH + H+ = reduced vitamin K + NAD+
   enzyme: NAD(P)H dehydrogenase (quinone) (EC 1.6.5.2) [Homo sapiens NQO1; Mus musculus Nqo1; Escherichia coli K-12 chrR, kefF, kefG, nfsB, wrbA, qorB; Arabidopsis thaliana FQR1, At4g27270, At4g36750, At5g58800, NQR]; NADH:ubiquinone reductase (H+-translocating) (EC 7.1.1.2) [Homo sapiens NDUFS1, NDUFS2, NDUFS3, NDUFS7, NDUFS8, NDUFV1, NDUFV2, MT-ND1, MT-ND2, MT-ND3, MT-ND4L, MT-ND4; Mus musculus Ndufs1, Ndufs2, Ndufs3, Ndufs7, Ndufs8, Ndufv1, Ndufv2, Mtnd1, mt-Nd2, mt-Nd3, Mtnd4l, Mtnd4; Arabidopsis thaliana At1g79010, At1g16700, EMB1467, NAD7, NAD9, At5g11770, At5g08530, At4g02580, ND1, ND2, ND3, ND4L; Bacillus subtilis subsp. subtilis str. 168 ahpF]
   note: natural substrates
   ids: KEGG R03643,R03816; MetaCyc RXN-19671_WOP; BRENDA BS370204_WOP
27. vitamin K2 + NADH = reduced vitamin K2 + NAD+
   enzyme:  (EC 1.6.5); NAD(P)H dehydrogenase (quinone) (EC 1.6.5.2) [Homo sapiens NQO1; Mus musculus Nqo1; Escherichia coli K-12 chrR, kefF, kefG, nfsB, wrbA, qorB; Arabidopsis thaliana FQR1, At4g27270, At4g36750, At5g58800, NQR]; NADH:quinone reductase (non-electrogenic) (EC 1.6.5.9) [Saccharomyces cerevisiae S288C NDE1, NDE2, NDI1; Escherichia coli K-12 ndh; Arabidopsis thaliana NDA1, NDA2, NDB1, NDB2, NDB3, NDB4, NDC1]; NADH:ubiquinone reductase (H+-translocating) (EC 7.1.1.2) [Homo sapiens NDUFS1, NDUFS2, NDUFS3, NDUFS7, NDUFS8, NDUFV1, NDUFV2, MT-ND1, MT-ND2, MT-ND3, MT-ND4L, MT-ND4; Mus musculus Ndufs1, Ndufs2, Ndufs3, Ndufs7, Ndufs8, Ndufv1, Ndufv2, Mtnd1, mt-Nd2, mt-Nd3, Mtnd4l, Mtnd4; Arabidopsis thaliana At1g79010, At1g16700, EMB1467, NAD7, NAD9, At5g11770, At5g08530, At4g02580, ND1, ND2, ND3, ND4L; Bacillus subtilis subsp. subtilis str. 168 ahpF]; NADH:ubiquinone reductase (Na+-transporting) (EC 7.2.1.1)
   note: natural substrates
   ids: KEGG R02964; MetaCyc RXN-20991,RXN0-5388,RXN0-7123; BRENDA BS260199_WOP,BS389339
28. trans-cinnamate + [reduced NADPH-hemoprotein reductase] + O2 = 4-hydroxycinnamate + [oxidized NADPH-hemoprotein reductase] + H2O
   enzyme: trans-cinnamate 4-monooxygenase (EC 1.14.14.91) [Arabidopsis thaliana CYP73A5]; benzoate 4-monooxygenase (EC 1.14.14.92)
   note: natural substrates, generic, protein
   ids: KEGG R02253; BRENDA BR33713
29. geranylhydroquinone + [reduced NADPH-hemoprotein reductase] + O2 = 3''-hydroxygeranylhydroquinone + [oxidized NADPH-hemoprotein reductase] + H2O
   enzyme: geranylhydroquinone 3''-hydroxylase (EC 1.14.14.174)
   note: natural substrates, generic, protein
   ids: KEGG R09042; BRENDA BR49271
30. Phylloquinone + Oxidized dithiothreitol + H2O <=> Vitamin K1 epoxide + Dithiothreitol
   enzyme: vitamin-K-epoxide reductase (warfarin-sensitive) (EC 1.17.4.4) [Homo sapiens VKORC1, VKORC1L1; Mus musculus Vkorc1, Vkorc1l1]; vitamin-K-epoxide reductase (warfarin-insensitive) (EC 1.17.4.5)
   note: natural substrates
   ids: KEGG R03511; BRENDA BS188897
31. 3''-Hydroxy-geranylhydroquinone <=> Deoxyshikonin
   enzyme: no enzyme assigned
   note: The exact nature of this reaction has not been characterized.; natural substrates
   ids: KEGG R09043; MetaCyc RXN-8923
32. p-Coumaroyl-CoA + CoA + NAD+ + H2O <=> 4-Hydroxybenzoyl-CoA + Acetyl-CoA + NADH + H+
   enzyme: no enzyme assigned
   note: enzyme not yet characterized   multi-step reaction   possibly beta-oxidation (see R02685+R01778+R00391); natural substrates, multi-step reaction
   ids: KEGG R08767; MetaCyc RXN3O-1120
33. 2-Succinylbenzoyl-CoA <=> Spirodilactone + CoA
   enzyme:  (EC SPONTANEOUS)
   note: spontaneous; natural substrates
   ids: KEGG R05455
34. Cyclic dehypoxanthine futalosine <=> 1,4-Dihydroxy-6-naphthoate
   enzyme:  (EC 1.14)
   note: incomplete reaction; natural substrates
   ids: KEGG R08589
35. 3-Methoxy-4-hydroxy-5-polyprenylbenzoate <=> 2-Polyprenyl-6-methoxyphenol + CO2
   enzyme:  (EC 4.1.1)
   note: enzyme not yet characterized   general reaction (see R06866, n=5-9); natural substrates, polymer
   ids: KEGG R08772
36. Geranyl-hydroxybenzoate <=> Geranylhydroquinone
   enzyme: no enzyme assigned
   note: natural substrates
   ids: KEGG R09041
37. ATP + 4-coumarate + CoA = AMP + diphosphate + 4-coumaroyl-CoA
   enzyme: 4-coumarate-CoA ligase (EC 6.2.1.12) [Arabidopsis thaliana 4CL1, 4CL2, 4CL3, 4CL4, 4CLL1, 4CLL2, 4CLL3, 4CLL6, 4CLL8]; medium-chain acyl-CoA ligase (EC 6.2.1.2) [Homo sapiens ACSM2A, ACSM2B, ACSF2, ACSL3, ACSL6, ACSM1, ACSM3, ACSM4, ACSM5, ACSM6; Mus musculus Acsf2, Acsl3, Acsl6, Acsm1, Acsm2, Acsm3, Acsm4, Acsm5; Arabidopsis thaliana AAE11, AAE7]; phenylacetate-CoA ligase (EC 6.2.1.30) [Escherichia coli K-12 paaK]
   note: natural substrates
   ids: KEGG R01616; MetaCyc 4-COUMARATE--COA-LIGASE-RXN; SABIO-RK 1761; BRENDA BR63
38. beta-Tocopherol <=> alpha-Tocopherol
   enzyme: no enzyme assigned
   note: enzyme not yet characterized; natural substrates
   ids: KEGG R07508
39. 4-(beta-D-Glucosyloxy)benzoate + H2O <=> 4-Hydroxybenzoate + D-Glucose
   enzyme:  (EC 3.2.1)
   note: 4-hydroxybenzoate-O-glucosidase; natural substrates
   ids: KEGG R09039
40. 4-hydroxyphenylpyruvate + O2 = homogentisate + CO2
   enzyme: 4-hydroxyphenylpyruvate dioxygenase (EC 1.13.11.27) [Homo sapiens HPD; Mus musculus Hpd; Arabidopsis thaliana HPD]
   note: multi-step reaction; natural substrates, multi-step reaction
   ids: KEGG R02521; MetaCyc 4-HYDROXYPHENYLPYRUVATE-DIOXYGENASE-RXN; SABIO-RK 2446; BRENDA BR37066
41. (1R,6R)-6-hydroxy-2-succinylcyclohexa-2,4-diene-1-carboxylate = 2-succinylbenzoate + H2O
   enzyme: o-succinylbenzoate synthase (EC 4.2.1.113) [Escherichia coli K-12 menC; Arabidopsis thaliana PHYLLO; Bacillus subtilis subsp. subtilis str. 168 menC]
   note: natural substrates
   ids: KEGG R04031; MetaCyc O-SUCCINYLBENZOATE-COA-SYN-RXN; SABIO-RK 3766; BRENDA BR48469,BS368326
42. Deoxyshikonin <=> Shikonin
   enzyme: no enzyme assigned
   note: natural substrates
   ids: KEGG R09044
43. 4-Hydroxybenzoyl-CoA + H2O = 4-hydroxybenzoate + CoA
   enzyme: palmitoyl-CoA hydrolase (EC 3.1.2.2) [Homo sapiens ACOT11, ACOT13, ACOT1, ACOT2, ACOT4, ACOT8, ACOT9, BAAT, ACOT7, MBLAC2, PLA2G6, PPT1; Mus musculus Acot11, Acot13, Acot1, Acot2, Acot3, Acot5, Acot8, Acot9, Baat, Acot7, Mblac2, Pla2g6; Saccharomyces cerevisiae S288C TES1; Escherichia coli K-12 tesA; Arabidopsis thaliana ACH2]; acyl-CoA hydrolase (EC 3.1.2.20) [Saccharomyces cerevisiae S288C ATF1; Escherichia coli K-12 tesB, yigI; Arabidopsis thaliana CNTE1, ACH2]; 4-hydroxybenzoyl-CoA thioesterase (EC 3.1.2.23)
   note: natural substrates
   ids: KEGG R01301; MetaCyc 3.1.2.23-RXN; SABIO-RK 1516; BRENDA BR2508
44. 1,4-Dihydroxy-6-naphthoate <=> Menaquinone
   enzyme: no enzyme assigned
   note: incomplete reaction   multi-step reaction; natural substrates, multi-step reaction
   ids: KEGG R08596
45. Geranylhydroquinone <=> Dihydroshikonofuran
   enzyme: no enzyme assigned
   note: natural substrates
   ids: KEGG R09045
46. ATP + 2-succinylbenzoate + CoA = AMP + diphosphate + 4-(2-carboxyphenyl)-4-oxobutanoyl-CoA
   enzyme: O-succinylbenzoate-CoA ligase (EC 6.2.1.26) [Escherichia coli K-12 menE; Arabidopsis thaliana AAE14; Bacillus subtilis subsp. subtilis str. 168 menE]
   note: natural substrates
   ids: KEGG R04030; MetaCyc O-SUCCINYLBENZOATE-COA-LIG-RXN; BRENDA BR48386,BS363640
47. 2-Succinylbenzoate <=> Spirodilactone + H2O
   enzyme: no enzyme assigned
   note: multi-step reaction; natural substrates, multi-step reaction
   ids: KEGG R05454
48. Dihydroshikonofuran <=> Dihydroechinofuran
   enzyme: no enzyme assigned
   note: natural substrates
   ids: KEGG R09046
49. 4-(2-carboxyphenyl)-4-oxobutanoyl-CoA = 1,4-dihydroxy-2-naphthoyl-CoA + H2O
   enzyme: 1,4-dihydroxy-2-naphthoyl-CoA synthase (EC 4.1.3.36) [Escherichia coli K-12 menB; Arabidopsis thaliana MENB; Bacillus subtilis subsp. subtilis str. 168 menB]
   note: 1,4-dihydroxy-2-naphthoyl-CoA synthase; natural substrates
   ids: KEGG R07263; MetaCyc NAPHTHOATE-SYN-RXN; BRENDA BR11624,BS416184
50. 1,4-dihydroxy-2-naphthoyl-CoA + H2O = 1,4-dihydroxy-2-naphthoate + CoA
   enzyme: 1,4-dihydroxy-2-naphthoyl-CoA hydrolase (EC 3.1.2.28) [Escherichia coli K-12 menI]
   note: natural substrates
   ids: KEGG R07262; MetaCyc RXN-9311; BRENDA BR49261
Gene names in square brackets are Swiss-Prot proteins with that EC number.